Curated chemical-gene interactions, Comparative Toxicogenomics Database
Organism: Homo sapiens

The compound results in increased expression of mRNA:
- BAX, CASP8, CASP9 (PMID 33957602)

The compound results in decreased expression of mRNA:
- NFKB1, TP53 (PMID 35067933)
- BCL2 (PMID 33957602)

Interactions in context:
- the compound results in increased expression of and results in increased cleavage of and results in increased activity of CASP3 protein (PMID 33957602)

Effects on cell and tissue processes:
- the compound results in increased activation of cysteine-type endopeptidase activity involved in apoptotic process, in Fetus, Foreskin, Fibroblasts, Cell Line (PMID 33957602)
- the compound results in increased positive regulation of apoptotic process, in K562 Cells (PMID 35067933)
- the compound results in increased positive regulation of apoptotic process, in Fibroblasts, Cell Line (PMID 35067933)
- the compound results in increased positive regulation of apoptotic process, in Fetus, Foreskin, Fibroblasts, Cell Line (PMID 33957602)
- [the compound results in increased abundance of Reactive Oxygen Species] which results in increased positive regulation of autophagy, in Fetus, Foreskin, Fibroblasts, Cell Line (PMID 33957602)

Compound: sodium metabisulfite (MeSH C005200)
